Pathway figure: Stresses in the metastatic cascade: molecular mechanisms and therapeutic opportunities
Paper: Stresses in the metastatic cascade: molecular mechanisms and therapeutic opportunities. Minhong Shen, et al. Genes Dev. 2020 Dec 1;34(23-24):1577-1598. PMC7706714, F1

Caption: Pathways activated in metastatic cancers to relieve various microenvironmental stresses and therapeutic options to restore such stresses. The clockwise schematic diagrams list various molecular mechanisms and therapeutic strategies. (CAFs) Cancer-associated fibroblasts (CAFs) promote tumor progression and metastasis by secreting supportive factors, such as fibroblast growth factors (FGFs). Monoclonal antibody (Sibrotuzumab) and monoclonal antibody conjugated with cytotoxic drug maytansine (FAP5-DM1) target CAFs, while Dovitinib and monoclonal antibody GP369 inhibit FGF receptor. (ECM stiffness) Both tumor cells and the recruited CAFs increase collagen and fibronectin deposit to make a stiffer extracellular matrix (ECM). All-trans retinoic acid that deactivates CAFs and fibronectin neutralization antibody L19-TNF restore the ECM stress to inhibit metastasis. Other ECM targeting strategies including inhibitors against ECM-modifying enzymes such as lysyl oxidases (LOXs) and matrix metalloproteases (MMPs), or against ECM receptors. (Hypoxia) Hypoxia is commonly observed in solid tumors. Although long-term hypoxia could inhibit metastasis by suppressing angiogenesis, intermittent hypoxia promotes metastasis via hypoxia-inducible factor (HIF)-mediated pathways. Anti-metastasis agents that target HIFs (EZN-2968, Acriflavine, PT2385, and PT2399) or block HIF's transcriptional activity (Chetomin and Bortezomib) are under development. (Metabolic reprogramming) In addition to inducing hypoxia, HIFs also reprogram metabolic pathways by altering the tricarboxylic acid (TCA) cycle and enhancing glycolysis to promote tumor progression and metastasis. Such metabolic adaptation of metastatic cancer can be blocked by dichloroacetate (DCA) and metformin, which target pyruvate dehydrogenase kinase (PDK) and mitochondrial complex I, respectively, to influence TCA. In addition, 2-deoxyglucose treatment and targeting lactate dehydrogenase A reduce endogenous glycolysis. (Immunesurveillance) Tumor cells can be recognized and eliminated by immune cells such as NK and cytolytic T cells. Such immune stress inhibits tumor survival and distant metastasis, but tumor cells often develop multiple pathways to relieve the immune stress. First, tumor cells could modulate the microenvironment to enhance the inhibitory immune checkpoint pathway, and induce T-cell exhaustion. Meanwhile, tumor cells can inhibit immune cell activity by recruiting suppressive cell types, such as neutrophils and regulatory T cells. Tumor cells can also reduce antigen presentation to inhibit the immune recognition. A few therapeutic strategies have been approved by the FDA or are under development to restore immunosurveillance. These strategies include immune checkpoint blockade antibodies and agents that target T-cell intracellular pathways to reduce the exhaustion, engineered T cells (CAR-T and TCR-T) to enhance the T-cell activity and tumor recognition, oncolytic virus to induce proinformatory environment and enhance T-cell recognition and activity; and elevating tumor antigen presentation by targeting tumor intrinsic pathways, such as Panobinostat that inhibits histone deacetylases to restore human leukocyte antigen (HLA) class I antigen presentation machinery expression.
